Data on one enzyme class from the literature (BRENDA)
Reaction: (2E,6E)-farnesyl diphosphate = (-)-delta-cadinene + diphosphate

Hu, Y.; Chou, W.K.; Hopson, R.; Cane, D.E. Genome mining in Streptomyces clavuligerus: expression and biochemical characterization of two new cryptic sesquiterpene synthases (2011), Chem. Biol., 18, 32-37.
Organisms: Streptomyces clavuligerus, Streptomyces clavuligerus ATCC 27064
Reaction and mechanism: (2E,6E)-farnesyl diphosphate = (-)-delta-cadinene + diphosphate (cyclization mechanism involves an intermediate nerolidyl diphosphate leading to a helminthogermacradienyl cation. Following a 1,3-hydride shift of the original H-1si of FPP, cyclization and deprotonation will give (-)-delta-cadinene) [Streptomyces clavuligerus]
Substrates and products: (2E,6E)-farnesyl diphosphate -> (-)-delta-cadinene + diphosphate [Streptomyces clavuligerus, Streptomyces clavuligerus ATCC 27064]; (2E,6E)-farnesyl diphosphate -> (-)-delta-cadinene + diphosphate (cyclization mechanism involves the intermediacy of nerolidyl diphosphate leading to a helminthogermacradienyl cation. Following a 1,3-hydride shift of the original H-1si of farnesyl diphosphate, cyclization and deprotonation will give (-)-delta-cadinene; product: more than 95% of product) [Streptomyces clavuligerus, Streptomyces clavuligerus ATCC 27064]
KM: 0.0014 mM for (2E,6E)-farnesyl diphosphate (30°C, pH not specified in the publication, presence of Mg2+) [Streptomyces clavuligerus]; 0.0014 mM for (2E,6E)-farnesyl diphosphate (30°C, pH not specified in the publication) [Streptomyces clavuligerus]
kcat: 0.00114 s-1 for (2E,6E)-farnesyl diphosphate (30°C, pH not specified in the publication, presence of Mg2+) [Streptomyces clavuligerus]; 0.00114 s-1 for (2E,6E)-farnesyl diphosphate (30°C, pH not specified in the publication) [Streptomyces clavuligerus]
Cloning: expression in Escherichia coli [Streptomyces clavuligerus]

Enzyme: EC 4.2.3.97: (-)-delta-cadinene synthase.
Class: Lyases > Carbon-oxygen lyases > Acting on phosphates
Synonyms: SCreLAV_p0328, sscg_02150
KEGG pathways: Biosynthesis of secondary metabolites; Sesquiterpenoid and triterpenoid biosynthesis
MetaCyc pathways: gossypol biosynthesis; lacinilene C biosynthesis
Hu 2011, Protein: SCreLAV_p0328 (B5GS26) [Streptomyces clavuligerus, Streptomyces clavuligerus ATCC 27064]
Hu 2011, Names used: SCreLAV_p0328 [Streptomyces clavuligerus]; sscg_02150 [Streptomyces clavuligerus]